OptFlux repository model iAbaylyiV4: toxoflavin biosynthesis
Organism: Acinetobacter baylyi ADP1
2 reactions and 1 gene.
The model file names no subsystems; reactions are grouped by the subsystem or pathway that their identifiers have in BiGG, VMH, KEGG or MetaCyc, so a group may be only a fragment of its pathway.

1. diaminohydroxyphosphoribosylaminopyrimidine deaminase (riboflavin-specific deaminase) (RIBOFLAVINSYNDEAM-RXN)
   2,5-diamino-6-(ribosylamino)-4-(3h)-pyrimidinone 5'-phosphate + h2o -> nh4+ + 5-amino-6-(ribosylamino)-2,4-(1h,3h)-pyrimidinedione 5'-phosphate  (cytosol)
   Genes: ribD

2. 5-amino-6-(5- phosphoribosylamino)uracil reductase (htp reductase) (RIBOFLAVINSYNREDUC-RXN)
   5-amino-6-(ribosylamino)-2,4-(1h,3h)-pyrimidinedione 5'-phosphate + nadph <-> nadp + 5-amino-2,6-dioxy-4-(5'-phosphoribitylamino)pyrimidine  (cytosol)
   Genes: ribD